Subunit: SIDT2
Organism: Homo sapiens

Complexes listed under this subunit:
SIDT2 x2 [PDB; PDB:7y69, PDB:7y63, PDB:8k10, PDB:8k12, PDB:8k11, PDB:7y68, PDB:8j6o]